MNXR164832: reaction in the MetaNetX namespace

Reaction: holo [BryA polyketide synthase] (MNXM1089684) + 4 holo [BryP acyl-carrier protein] (MNXM1089688) + 2 S-adenosyl-L-homocysteine (MNXM1102167) + 4 CO2 (MNXM13) + 2 NADP(+) (MNXM5) + (5S,6E,11E,13S,15R,16R)-5,13,15,16-tetrahydroxy-11-(2-methoxy-2-oxoethylidene)-8,8-dimethyl-3,9-dioxoheptadec-6-enoyl-[BryB polyketide synthase] (MNXM743938) + H2O (WATER) = a holo [BryB polyketide synthase] (MNXM1089685) + 4 malonyl-[BryP acyl-carrier protein] (MNXM1089781) + 2 S-adenosyl-L-methionine (MNXM1363767) + 4 H(+) (MNXM1) + 2 NADPH (MNXM738702) + (3E,5S,7R,8R)-5,7,8-trihydroxy-3-(2-methoxy-2-oxoethylidene)nonanoyl-[BryA polyketide synthase] (MNXM743798)
Mass and charge balanced.
Compounds:
- holo [BryA polyketide synthase] (MNXM1089684; metacycM:BryA-PKS), C14H25N3O8PS*2, charge -1, SMILES [*]N[C@@H](COP(=O)([O-])OCC(C)(C)[C@@H](O)C(=O)NCCC(=O)NCCS)C([*])=O
- holo [BryP acyl-carrier protein] (MNXM1089688; metacycM:BryP-ACP), C14H25N3O8PS*2, charge -1, SMILES [*]N[C@@H](COP(=O)([O-])OCC(C)(C)[C@@H](O)C(=O)NCCC(=O)NCCS)C([*])=O
- S-adenosyl-L-homocysteine (MNXM1102167; chebi:57856), C14H20N6O5S, charge 0, SMILES NC1=NC=NC2=C1N=CN2[C@@H]1O[C@H](CSCC[C@H]([NH3+])C(=O)[O-])[C@@H](O)[C@H]1O
- CO2 (MNXM13; chebi:16526), CO2, charge 0, SMILES O=C=O
- NADP(+) (MNXM5; chebi:58349), C21H25N7O17P3, charge -3, SMILES NC(=O)C1=CC=C[N+]([C@@H]2O[C@H](COP(=O)([O-])OP(=O)([O-])OC[C@H]3O[C@@H](N4C=NC5=C4N=CN=C5N)[C@H](OP(=O)([O-])[O-])[C@@H]3O)[C@@H](O)[C@H]2O)=C1
- (5S,6E,11E,13S,15R,16R)-5,13,15,16-tetrahydroxy-11-(2-methoxy-2-oxoethylidene)-8,8-dimethyl-3,9-dioxoheptadec-6-enoyl-[BryB polyketide synthase] (MNXM743938; metacycM:Monobranched-Heptadecenoyl-BryB-PKS), C36H57N3O17PS*2, charge -1, SMILES [*]N[C@@H](COP(=O)([O-])OCC(C)(C)[C@@H](O)C(=O)NCCC(=O)NCCSC(=O)CC(=O)C[C@H](O)/C=C/C(C)(C)C(=O)C/C(=C/C(=O)OC)C[C@H](O)C[C@@H](O)[C@@H](C)O)C([*])=O
- H2O (WATER; mnx:WATER), H2O, charge 0, SMILES [H]O[H]
- a holo [BryB polyketide synthase] (MNXM1089685; metacycM:BryB-PKS), C14H25N3O8PS*2, charge -1, SMILES [*]N[C@@H](COP(=O)([O-])OCC(C)(C)[C@@H](O)C(=O)NCCC(=O)NCCS)C([*])=O
- malonyl-[BryP acyl-carrier protein] (MNXM1089781; metacycM:Malonyl-BryP-ACP), C17H26N3O11PS*2, charge -2, SMILES [*]N[C@@H](COP(=O)([O-])OCC(C)(C)[C@@H](O)C(=O)NCCC(=O)NCCSC(=O)CC(=O)[O-])C([*])=O
- S-adenosyl-L-methionine (MNXM1363767; chebi:59789), C15H23N6O5S, charge 1, SMILES C[S+](CC[C@H]([NH3+])C(=O)[O-])C[C@H]1O[C@@H](N2C=NC3=C2N=CN=C3N)[C@H](O)[C@@H]1O
- H(+) (MNXM1; mnx:PROTON), H, charge 1, SMILES [H+]
- NADPH (MNXM738702; chebi:57783), C21H26N7O17P3, charge -4, SMILES NC(=O)C1=CN([C@@H]2O[C@H](COP(=O)([O-])OP(=O)([O-])OC[C@H]3O[C@@H](N4C=NC5=C4N=CN=C5N)[C@H](OP(=O)([O-])[O-])[C@@H]3O)[C@@H](O)[C@H]2O)C=CC1
- (3E,5S,7R,8R)-5,7,8-trihydroxy-3-(2-methoxy-2-oxoethylidene)nonanoyl-[BryA polyketide synthase] (MNXM743798; metacycM:Branched-Nonanoyl-BryA-PKS), C26H43N3O14PS*2, charge -1, SMILES [*]N[C@@H](COP(=O)([O-])OCC(C)(C)[C@@H](O)C(=O)NCCC(=O)NCCSC(=O)C/C(=C/C(=O)OC)C[C@H](O)C[C@@H](O)[C@@H](C)O)C([*])=O
EC numbers: 2.3.1

The same reaction in each source database:
- MetaCyc RXN-20468: 4 malonyl-[BryP acyl-carrier protein] + (3E,5S,7R,8R)-5,7,8-trihydroxy-3-(2-methoxy-2-oxoethylidene)nonanoyl-[BryA polyketide synthase] + a holo [BryB polyketide synthase] + 2 S-adenosyl-L-methionine + 2 NADPH + 4 H+ => (5S,6E,11E,13S,15R,16R)-5,13,15,16-tetrahydroxy-11-(2-methoxy-2-oxoethylidene)-8,8-dimethyl-3,9-dioxoheptadec-6-enoyl-[BryB polyketide synthase] + 4 holo [BryP acyl-carrier protein] + holo [BryA polyketide synthase] + 2 S-adenosyl-L-homocysteine + 4 CO2 + 2 NADP+ + H2O
